Curated chemical-gene interactions, Comparative Toxicogenomics Database
Organism: Homo sapiens

The compound results in decreased activity of protein:
- FUT8 (PMID 12770769)

Interactions in context:
- Fucose analog inhibits the reaction [the compound results in decreased activity of FUT8 protein] (PMID 12770769)
- Guanosine Diphosphate inhibits the reaction [the compound results in decreased activity of FUT8 protein] (PMID 12770769)

Compound: Mersalyl (MeSH D008634)
